Organism: Oryza sativa

Steps (the source gives no order; links and order are inferred where one step's product is used by another):

1. Expression of RMD1
RMD1 gene (LOC4343793) [nucleoplasm] -> FH5/RMD1 [plastid]
Activators (+): PIL15 [nucleoplasm] | light | Phosphate deficiency
Inhibitors (-): OsPIL16/APG [nucleoplasm]
Under normal growth conditions, Phytochrome-Interacting Factor-like 15 (OsPIL15) promotes transcription of the RMD1 in the light-exposed tissue (stem, leaves, flowers). RMD1 protein is localized on the surface of chloroplasts/statoliths, and it interacts with cytoskeleton components (actin and bundle microtubules) to direct the movement and proper spatial organization of the statoliths in the opposite direction of gravity. Accordingly, RMD1 and OsPIL15 promote shoot-negative gravitropism/counter the effect of gravity (Song et al., 2019) that leads to compact/erect plants with narrow tiller angles. However, OsPIL15 is negatively regulated by the OsPHYB/pfrB. Thus, OsPIL15 integrates light and gravity signals to regulate the tiller angle in rice. Reduction in OsPIL15 or RMD1 expression causes large tiller angles, whereas OsPIL15-overexpression leads to narrow tiller angles (Xie et al. 2019). RMD1 expression does not occur in roots under normal growth conditions. In roots (in the dark), Phytochrome-Interacting Factor 16 (OsPIL16) represses transcription of the RMD1 gene (Song et al., 2019). OsPIL15 is expressed in roots; however, OsPIL16 has a stronger effect on RMD expression in roots than OsPIL15 (Song et al., 2019). Thus, the absence of RMD1 promotes growth in the direction of gravity/gravitropism. In light, OsPIL16 is degraded, and RMD1 gene expression occurs, leading to negative shoot gravitropism. The rmd mutants show a bending growth pattern in seedlings, stunting phenotype in mature plants, aberrant inflorescence (panicle), and seed shape. At the microscopic level, the rmd mutants show severe defects in cell elongation and microfilament organization.
However, RMD1 expression in columella cells of root cap is upregulated under phosphate deficiency, resulting in a reduction in root angle and the formation of shallower roots— to improve phosphate acquisition from the topsoil (Huang et al., 2018).
References, PMID: 30927053, 31416828, 21307283, 26486445, 38402016, 29892032
Next: step 2

2. RMD1 regulates statolith movement in the opposite direction of gravity by regulating actin organization.
Actin [cytosol] + FH5/RMD1 [plastid] -> Actin-RMD1 binding
Rice Morphology Determinant 1 (RMD1) is required for rice shoots to grow upright in the light.  RMD1 promotes shoot negative gravitropism by regulating actin organization and amyloplast (statoliths) sedimentation in the endodermis of light-grown shoots (Song et al., 2019).
Where:
  Actin = any of ACT1, ACT3, ACT7, Act, Actin-like 1 (Os05g0438800), Actin-like 3 (Os05g0106600), Actin-like 4 (Os12g0163700), Actin-like 5 (Os01g0964133)
  Actin-RMD1 binding = complex of FH5/RMD1, Actin
References, PMID: 21307283, 37621089

3. PIN2 [endosome] PIN2 [plasma membrane]
PIN2 [endosome] -> PIN2 [plasma membrane]
Activators (+): VLN2 [cytosol]
PIN-FORMED 2 (PIN2), a transporter in the plasma membrane, is involved in the basipetal polar auxin transport that plays a positive role in gravitropism. VILLIN2 (VLN2) protein is involved in recycling PIN2 auxin transporter between endosome and plasma membrane ((Wu et al., 2015; Kirschner et al., 2024). A rice vln2 mutant has a hyper-gravitropic phenotype (twisted roots and shoots) caused by faster recycling of OsPIN2, and thereby altered auxin distribution. VLN2 is involved in actin filament bundling, severing, and capping in a calcium-dependent manner. The VLN2 promotes anti-gravitropic growth (negative gravitropism).
References, PMID: 26486445, 38402016
Next: step 4

4. Auxin efflux transport (plasma membrane)
IAA(-) [cytosol] -> IAA(-) [periplasmic space]
Catalyst: PIN2 [plasma membrane]
Any one or more PIN proteins encoded by one or more genes can be present in a given cell. They are differentially localized on the plama memebrane sides opposite to the PIN proteins to mediate polar transports. The PIN proteins mediate the export of auxin from the cell cytoplasm to the neighboring cell.
Where:
  IAA(-) = indole-3-acetate
Follows, from another pathway: Polar auxin transport

5. Interaction between OsPIL15 and pfr
PfrB (PHYB) [nucleoplasm] + PIL15 [nucleoplasm] -> PIL15-PfrB
It has been shown experimentally that OsPHYB interacts with OsPIL15 and phyB mutant plants contain increased levels of OsPIL15 protein compared to wild-type plants. OsPHYB likely targets OsPIL15 for degradation (Xie et al. 2019). Thus, OsPIL15 expression is negatively regulated by Phytochrome B (PHYB), the main light photoreceptor (Xie et al. 2019). The loss-of-function phyB plants and OsPIL15-overexpressing plants have smaller tiller angles (enhanced shoot gravitropism).
Where:
  PIL15-PfrB = complex of PfrB (PHYB), PIL15
References, PMID: 34896639, 30927053

6. VLN2 binds Actin (microfilaments)
VLN2 + Actin -> VLN2-Actin
Compartment: cytosol
PIN-FORMED 2 (PIN2), a transporter in the plasma membrane, is involved in the basipetal polar auxin transport that plays a positive role in gravitropism. VILLIN2 (VLN2) protein is involved in recycling PIN2 auxin transporter between endosome and plasma membrane ((Wu et al., 2015; Kirschner et al., 2024). A rice vln2 mutant has a hyper-gravitropic phenotype (twisted roots and shoots) caused by faster recycling of OsPIN2, and thereby altered auxin distribution. VLN2 is involved in actin filament bundling, severing, and capping in a calcium-dependent manner. The VLN2 promotes anti-gravitropic growth (negative gravitropism).
Where:
  VLN2-Actin = complex of Actin, VLN2
References, PMID: 26486445, 38402016

Genes (15): ACT1, ACT3, ACT7, APG, Act, FH5, LOC4343793, Os01g0964133, Os05g0106600, Os05g0438800, Os12g0163700, PHYB, PIL15, PIN2, VLN2

Pathway: Gravity sensing and statolith sedimentation
Plant Reactome R-OSA-9924494; GO: gravitropism (GO:0009630)

Parent pathway: Root gravitropism; Shoot gravitropism: development, growth, and architecture of shoot in response to gravity

Under normal growth conditions, Phytochrome-Interacting Factor-like 15 (OsPIL15) promotes transcription of the RMD1 in the light-exposed tissue (stem, leaves, flowers). RMD1 protein is localized on the surface of chloroplasts/statoliths, and it interacts with cytoskeleton components (actin and bundle microtubules) to direct the movement and proper spatial organization of the statoliths in the opposite direction of gravity. Accordingly, RMD1 and OsPIL15 promote shoot-negative gravitropism/counter the effect of gravity (Song et al., 2019) that leads to compact/erect plants with narrow tiller angles. However, OsPIL15 is negatively regulated by the OsPHYB/pfrB. Thus, OsPIL15 integrates light and gravity signals to regulate the tiller angle in rice. Reduction in OsPIL15 or RMD1 expression causes large tiller angles, whereas OsPIL15-overexpression leads to narrow tiller angles (Xie et al. 2019). RMD1 expression does not occur in roots under normal growth conditions. In roots (in the dark), Phytochrome-Interacting Factor 16 (OsPIL16) represses transcription of the RMD1 gene (Song et al., 2019). OsPIL15 is expressed in roots; however, OsPIL16 has a stronger effect on RMD expression in roots than OsPIL15 (Song et al., 2019). Thus, the absence of RMD1 promotes growth in the direction of gravity/gravitropism. In light, OsPIL16 is degraded, and RMD1 gene expression occurs, leading to negative shoot gravitropism. The rmd mutants show a bending growth pattern in seedlings, stunting phenotype in mature plants, aberrant inflorescence (panicle), and seed shape. At the microscopic level, the rmd mutants show severe defects in cell elongation and microfilament organization.
However, RMD1 expression in columella cells of root cap is upregulated under phosphate deficiency, resulting in a reduction in root angle and the formation of shallower roots— to improve phosphate acquisition from the topsoil (Huang et al., 2018).
References, PMID: 26486445, 31416828, 38402016, 31111487, 11536485, 30927053, 29892032, 21307283